A KEGG ortholog group

Reactions catalysed
* NDP-2-amino-4-oxo-2,6-dideoxy-D-galactose <=> NDP-2-amino-2,6-dideoxy-D-galactose (R11433)

Pathways
* Biosynthesis of enediyne antibiotics (map01059)
* Biosynthesis of secondary metabolites (map01110)

Name of this ortholog: NDP-hexose 4-ketoreductase
KEGG ortholog K21214
Symbol: ncsC4

Cross-references
* COG: COG0451

References
* Liu W et al. The neocarzinostatin biosynthetic gene cluster from Streptomyces carzinostaticus ATCC 15944 involving two iterative type I polyketide synthases. Chem Biol 12:293-302 (2005) doi:10.1016/j.chembiol.2004.12.013
